Possible Homo sapiens genes, matched automatically to the figure's text: GSK3B, APC, CTNNB1
Possible Mus musculus genes, matched automatically to the figure's text: Gsk3b, Apc, Ctnnb1

Caption: A hypothetical illustration for the role of CWP. PGE2, the main catalyzed product of Cox-2 from arachidonic acid, could bind to the EP receptor on the cell membrane, thereby activating the PI3K. Next, phosphorylation of AKT on Ser473 sites generated by PI3K and p-AKT can inhibit the activity of GSK3β by phosphorylating it. β-Catenin was accumulated in the cytoplasm and translocated into the nucleus, thereby activating downstream target genes MMPs.
Paper: Compound Wumei Powder Inhibits the Invasion and Metastasis of Gastric Cancer via Cox-2/PGE2-PI3K/AKT/GSK3β/β-Catenin Signaling Pathway. Nai-Xia Ma, et al. Evid Based Complement Alternat Med. 2017;2017:3039450. PMC5735682, F9
Pathway figure: Hypothetical illustration for the role of CWP
